Organism: Homo sapiens
Source: CORUM
Cell line: A375 cells; 8505C cells
Purification: coimmunoprecipitation
Reference: PMID 28813410

Subunits (2):
- CMTM6 (CKLF like MARVEL transmembrane domain containing 6): CKLF-like MARVEL transmembrane domain-containing protein 6
- CD274 (CD274 molecule): Programmed cell death 1 ligand 1

Complex: CD274-CMTM6 complex
CMTM6 reduces CD274 (PD-L1) ubiquitination and increases its half-life.
Synonyms: PDL1-CMTM6 complex
Functions: plasma membrane; negative regulation of T cell proliferation
Disease: CMTM6 enhances the ability of CD274 (PD-L1)-expressing tumor cells to inhibit T cells.
